EC 2.4.1.384: NDP-glycosyltransferase (BRENDA)
Synonyms: macrolide glycosyltransferase, MGT, rhamnosyltransferase, UDP glucosyltransferase, UDP-glucosyltransferase, UDP-glycosyltransferase, UGT, YjiC
BRENDA pathways: ginsenoside metabolism
MetaCyc pathways: flavonol acylglucoside biosynthesis III - quercetin derivatives; ginsenosides biosynthesis; myricetin gentiobioside biosynthesis; quercetin gentiotetraside biosynthesis; quercetin glucoside biosynthesis (Allium); quercetin glycoside biosynthesis (Arabidopsis); quercetin triglucoside biosynthesis; rutin biosynthesis
KEGG pathways: Biosynthesis of secondary metabolites; Flavone and flavonol biosynthesis

Protein:
- Bacillus licheniformis, Bacillus licheniformis DSM-13, Bacillus subtilis, Bacillus subtilis 168 [Pandey 2013, Pandey 2014a, Pandey 2014b, Kim 2018, Pandey 2016, Liu 2021, Bashyal 2020]
- yjiC (O34539); Bacillus subtilis, Bacillus subtilis 168 [Dai 2021, Dai 2017]

Natural substrates and products:
- an NDP-glycose + an acceptor -> a glycosylated acceptor + NDP; Bacillus licheniformis, Bacillus licheniformis DSM-13, Bacillus subtilis, Bacillus subtilis 168 [Pandey 2016, Dai 2017]

Substrates and products:
- no activity with 7-amino-4-methylcoumarin 3-acetic acid, N-4-aminobenzoyl-L-glutamic acid, 4-amino-1-benzylpiperidine, harmaline and benzylmercaptan; Bacillus licheniformis, Bacillus licheniformis DSM-13 [Bashyal 2020]
- no product is detected with 3-hydroxyflavone plus UDP-N-acetylglucosamine or UDP-alpha-D-glucuronic acid; Bacillus licheniformis, Bacillus licheniformis DSM-13 [Pandey 2013]
- no products are detected when UDP-D-glucuronic acid and UDP-N-acetylglucosamine are used as sugar donors; Bacillus licheniformis, Bacillus licheniformis DSM-13 [Pandey 2014a]
- ADP-alpha-D-glucose + 3-hydroxyflavone -> ADP + 3-hydroxyflavone 3-O-beta-D-glucoside (about 88% conversion); Bacillus licheniformis, Bacillus licheniformis DSM-13 [Pandey 2013]
- CDP-alpha-D-glucose + 3-hydroxyflavone -> CDP + 3-hydroxyflavone 3-O-beta-D-glucoside (about 65% conversion); Bacillus licheniformis, Bacillus licheniformis DSM-13 [Pandey 2013]
- dTDP-L-rhamnose + 3-hydroxyflavone -> 3-hydroxyflavone 3-O-beta-D-rhamnoside + dTDP; Bacillus licheniformis, Bacillus licheniformis DSM-13 [Pandey 2016]
- GDP-alpha-D-glucose + 3-hydroxyflavone -> GDP + 3-hydroxyflavone 3-O-beta-D-glucoside (about 87% conversion); Bacillus licheniformis [Pandey 2013]
- GDP-alpha-L-fucose + 3-hydroxyflavone -> GDP + 3-hydroxyflavone 3-O-beta-L-fucoside; Bacillus licheniformis [Pandey 2013]
- GDP-L-fucose + resveratrol -> GDP + resveratrol 3-O-beta-L-fucoside; Bacillus licheniformis, Bacillus licheniformis DSM-13 [Pandey 2014a]
- TDP-alpha-D-2-deoxyglucoside + 3-hydroxyflavone -> TDP + 3-hydroxyflavone 3-O-beta-D-2-deoxyglucoside; Bacillus licheniformis [Pandey 2013]
- TDP-alpha-D-glucose + 3-hydroxyflavone -> TDP + 3-hydroxyflavone 3-O-beta-D-glucoside (about 75% conversion); Bacillus licheniformis [Pandey 2013]
- TDP-alpha-D-viosaminose + 3-hydroxyflavone -> TDP + 3-hydroxyflavone 3-O-beta-D-viosaminoside; Bacillus licheniformis [Pandey 2013]
- TDP-alpha-L-rhamnose + 3-hydroxyflavone -> TDP + 3-hydroxyflavone 3-O-beta-L-rhamnoside; Bacillus licheniformis [Pandey 2013]
- TDP-D-2-deoxyglucose + resveratrol -> TDP + resveratrol 3-O-beta-D-2-deoxyglucoside; Bacillus licheniformis, Bacillus licheniformis DSM-13 [Pandey 2014a]
- TDP-D-viosamine + resveratrol -> resveratrol 4'-O-beta-D-viosaminoside; Bacillus licheniformis, Bacillus licheniformis DSM-13 [Pandey 2014a]
- TDP-L-rhamnose + resveratrol -> TDP + resveratrol 3-O-beta-L-rhamnoside; Bacillus licheniformis, Bacillus licheniformis DSM-13 [Pandey 2014a]
- UDP-alpha-D-galactose + 3-hydroxyflavone -> UDP + 3-hydroxyflavone 3-O-beta-D-galactoside; Bacillus licheniformis [Pandey 2013]
- UDP-alpha-D-glucose + 1,2-dihydroxy-9,10-anthracenedione -> ? + UDP; Bacillus subtilis, Bacillus subtilis 168 [Liu 2021]
- UDP-alpha-D-glucose + 2-aminoanthraquinone -> ? + UDP; Bacillus licheniformis, Bacillus licheniformis DSM-13 [Bashyal 2020]
- UDP-alpha-D-glucose + 2-mercaptobenzothiazole -> ? + UDP; Bacillus licheniformis, Bacillus licheniformis DSM-13 [Bashyal 2020]
- UDP-alpha-D-glucose + 3'-aminoacetanilide -> ? + UDP; Bacillus licheniformis, Bacillus licheniformis DSM-13 [Bashyal 2020]
- UDP-alpha-D-glucose + 3,4-dichloroaniline -> 3,4-dichloroaniline N-beta-D-glucoside + UDP; Bacillus licheniformis [Bashyal 2020]
- UDP-alpha-D-glucose + 3,4-dichloroaniline -> ? + UDP; Bacillus subtilis, Bacillus subtilis 168 [Liu 2021]
- UDP-alpha-D-glucose + 3,4-dichlorobenzenethiol -> 3,4-dichlorobenzenethiol S-beta-D-glucoside + UDP; Bacillus licheniformis, Bacillus licheniformis DSM-13 [Bashyal 2020]
- UDP-alpha-D-glucose + 3,4-dichlorophenol -> 3,4-dichlorophenol O-beta-D-glucoside + UDP; Bacillus licheniformis [Bashyal 2020]
- UDP-alpha-D-glucose + 3-aminobenzoic acid -> ? + UDP; Bacillus licheniformis [Bashyal 2020]
- UDP-alpha-D-glucose + 3-aminocoumarin -> ? + UDP; Bacillus licheniformis [Bashyal 2020]
- UDP-alpha-D-glucose + 3-hydroxyflavone -> 3-hydroxyflavone 3-O-beta-D-glucoside + UDP; Bacillus licheniformis, Bacillus licheniformis DSM-13 [Pandey 2016]
- UDP-alpha-D-glucose + 3-hydroxyflavone -> ? + UDP; Bacillus licheniformis, Bacillus licheniformis DSM-13 [Pandey 2014b, Kim 2018]
- UDP-alpha-D-glucose + 3-hydroxyflavone -> UDP + 3-hydroxyflavone 3-O-beta-D-glucoside (about 87% conversion); Bacillus licheniformis [Pandey 2013]
- UDP-alpha-D-glucose + 4-aminoantipyrene -> ? + UDP; Bacillus licheniformis [Bashyal 2020]
- UDP-alpha-D-glucose + 4-aminoazobenzene -> ? + UDP; Bacillus licheniformis [Bashyal 2020]
- UDP-alpha-D-glucose + 4-aminobenzophenone -> ? + UDP; Bacillus subtilis, Bacillus subtilis 168 [Liu 2021]
- UDP-alpha-D-glucose + 4-hydroxyacetanilide -> ? + UDP; Bacillus licheniformis [Bashyal 2020]
- UDP-alpha-D-glucose + 4-tert-butylthiophenol -> ? + UDP; Bacillus licheniformis [Bashyal 2020]
- UDP-alpha-D-glucose + 6-(dibutylamino)-1,3,5-triazine-2,4-dithiol -> ? + UDP; Bacillus licheniformis [Bashyal 2020]
- UDP-alpha-D-glucose + 7,8-dihydroxyflavone -> ? + UDP; Bacillus licheniformis, Bacillus licheniformis DSM-13 [Pandey 2014b]
- UDP-alpha-D-glucose + 9-aminoanthracene -> ? + UDP; Bacillus licheniformis [Bashyal 2020]
- UDP-alpha-D-glucose + alpha-mangostin -> alpha-mangostin 3,6-di-O-beta-D-glucopyranoside + alpha-mangostin 3-O-beta-D-glucopyranoside + alpha-mangostin 6-O-beta-D-glucopyranoside + UDP; Bacillus licheniformis, Bacillus licheniformis DSM-13 [Kim 2018]
- UDP-alpha-D-glucose + amlexanox -> ? + UDP; Bacillus licheniformis [Bashyal 2020]
- UDP-alpha-D-glucose + apigenin -> ? + UDP; Bacillus licheniformis, Bacillus licheniformis DSM-13 [Kim 2018]
- UDP-alpha-D-glucose + apigenin -> apigenin 4'-O-beta-D-glucoside + apigenin 7-O-beta-D-glucoside + apigenin 4',7-O-beta-D-diglucoside + UDP; Bacillus licheniformis, Bacillus licheniformis DSM-13 [Pandey 2014b]
- UDP-alpha-D-glucose + apigenin -> apigenin 4'-O-glucoside + apigenin 7-O-glucoside + apigenin 4',7-O-diglucoside + UDP; Bacillus subtilis, Bacillus subtilis 168 [Dai 2017]
- UDP-alpha-D-glucose + astilbin -> ? + UDP; Bacillus licheniformis, Bacillus licheniformis DSM-13 [Pandey 2014b]
- UDP-alpha-D-glucose + baicalein -> ? + UDP; Bacillus licheniformis, Bacillus licheniformis DSM-13 [Pandey 2014b]
- UDP-alpha-D-glucose + baicalin -> ? + UDP; Bacillus licheniformis [Pandey 2014b]
- UDP-alpha-D-glucose + biochanin A -> ? + UDP; Bacillus licheniformis [Pandey 2014b]
- UDP-alpha-D-glucose + chrysin -> ? + UDP; Bacillus licheniformis, Bacillus licheniformis DSM-13 [Pandey 2014b, Kim 2018]
- UDP-alpha-D-glucose + daidzein -> ? + UDP; Bacillus licheniformis [Pandey 2014b]
- UDP-alpha-D-glucose + diosmetin -> ? + UDP; Bacillus licheniformis [Pandey 2014b]
- UDP-alpha-D-glucose + diosmin -> ? + UDP; Bacillus licheniformis [Pandey 2014b]
- UDP-alpha-D-glucose + fisetin -> ? + UDP; Bacillus licheniformis [Pandey 2014b]
- UDP-alpha-D-glucose + fisetin -> UDP + fisetin 3-O-beta-D-glucoside (about 99% conversion); Bacillus licheniformis [Pandey 2013]
- UDP-alpha-D-glucose + formononetin -> ? + UDP; Bacillus licheniformis [Pandey 2014b]
- UDP-alpha-D-glucose + genistein -> ? + UDP; Bacillus licheniformis, Bacillus licheniformis DSM-13 [Pandey 2014b, Kim 2018]
- UDP-alpha-D-glucose + genistein -> genistein 4'-O-glucoside + genistein 7-O-glucoside + genistein 4',7-O-diglucoside + UDP; Bacillus subtilis, Bacillus subtilis 168 [Dai 2017]
- UDP-alpha-D-glucose + ginsenoside Rh2 -> ginsenoside F12 + UDP; Bacillus subtilis, Bacillus subtilis 168 [Dai 2021]
- UDP-alpha-D-glucose + hesperidin -> ? + UDP; Bacillus licheniformis [Pandey 2014b]
- UDP-alpha-D-glucose + honokiol -> ? + UDP; Bacillus subtilis, Bacillus subtilis 168 [Liu 2021]
- UDP-alpha-D-glucose + kaempferol -> ? + UDP; Bacillus licheniformis, Bacillus subtilis, Bacillus subtilis 168 [Pandey 2014b, Liu 2021]
- UDP-alpha-D-glucose + kaempferol -> UDP + keampferol 3-O-beta-D-glucoside (about 99% conversion); Bacillus licheniformis [Pandey 2013]
- UDP-alpha-D-glucose + luteolin -> ? + UDP; Bacillus licheniformis [Pandey 2014b]
- UDP-alpha-D-glucose + mogrol -> ? + UDP; Bacillus subtilis [Liu 2021]
- UDP-alpha-D-glucose + myricetin -> ? + UDP; Bacillus licheniformis [Pandey 2014b]
- UDP-alpha-D-glucose + myricetin -> UDP + myricetin 3-O-beta-D-glucoside (about 75% conversion); Bacillus licheniformis, Bacillus licheniformis DSM-13 [Pandey 2013]
- UDP-alpha-D-glucose + naringenin -> ? + UDP; Bacillus licheniformis [Pandey 2014b]
- UDP-alpha-D-glucose + oleanic acid -> oleanic acid 3-O-beta-D-glucoside + UDP; Bacillus subtilis, Bacillus subtilis 168 [Dai 2017]
- UDP-alpha-D-glucose + phloretin -> phloretin 4'-O-beta-D-glucoside + phloretin 2'-O-beta-D-glucoside + phloretin 4,4'-O-beta-D-diglucoside + phloretin 6,4'-O-beta-D-diglucoside + phloretin 2',4',4-O-beta-D-triglucoside + UDP; Bacillus licheniformis [Pandey 2014b]
- UDP-alpha-D-glucose + protopanaxadiol -> ginsenoside Rh2 + UDP; Bacillus subtilis, Bacillus subtilis 168 [Dai 2021]
- UDP-alpha-D-glucose + pterostilbene -> ? + UDP; Bacillus subtilis [Liu 2021]
- UDP-alpha-D-glucose + pterostilbene -> pterostilbene 4'-O-beta-glucopyranoside + UDP; Bacillus subtilis, Bacillus subtilis 168 [Dai 2017]
- UDP-alpha-D-glucose + quercetin -> ? + UDP; Bacillus licheniformis [Pandey 2014b]
- UDP-alpha-D-glucose + quercetin -> UDP + quercetin 3-O-beta-D-glucoside (about 95% conversion); Bacillus licheniformis, Bacillus licheniformis DSM-13 [Pandey 2013]
- UDP-alpha-D-glucose + resveratrol -> ? + UDP; Bacillus licheniformis [Pandey 2014b]
- UDP-alpha-D-glucose + resveratrol -> resveratrol 3-O-beta-D-glucoside + UDP; Bacillus licheniformis [Pandey 2014a]
- UDP-alpha-D-glucose + sesamol -> ? + UDP; Bacillus subtilis [Liu 2021]
- UDP-beta-D-2-deoxyglucose + 3,4-dichlorobenzenethiol -> 3,4-dichlorobenzenethiol S-beta-D-2-deoxyglucoside + UDP; Bacillus licheniformis [Bashyal 2020]
- UDP-beta-D-fucose + 3,4-dichlorobenzenethiol -> 3,4-dichlorobenzenethiol S-beta-D-fucoside + UDP; Bacillus licheniformis [Bashyal 2020]
- UDP-beta-D-galactose + 3,4-dichlorobenzenethiol -> 3,4-dichlorobenzenethiol S-beta-D-galactoside + UDP; Bacillus licheniformis [Bashyal 2020]
- UDP-beta-D-glucuronose + 3,4-dichlorobenzenethiol -> 3,4-dichlorobenzenethiol S-beta-D-glucuronoside + UDP; Bacillus licheniformis [Bashyal 2020]
- UDP-beta-D-N-acetyl-glucosamine + 3,4-dichloroaniline -> 3,4-dichloroaniline N-beta-D-N-acetyl-glucosamide + UDP; Bacillus licheniformis [Bashyal 2020]
- UDP-beta-D-N-acetyl-glucosamine + 3,4-dichlorobenzenethiol -> 3,4-dichlorobenzenethiol S-beta-D-N-acetyl-glucosamide + UDP; Bacillus licheniformis [Bashyal 2020]
- UDP-beta-D-N-acetyl-glucosamine + 3,4-dichlorophenol -> 3,4-dichlorophenol O-beta-D-N-acetyl-glucosamide + UDP; Bacillus licheniformis [Bashyal 2020]
- UDP-beta-D-N-acetylgalactosamine + 3,4-dichlorobenzenethiol -> 3,4-dichlorobenzenethiol S-beta-D-N-acetylgalactosamide + UDP; Bacillus licheniformis [Bashyal 2020]
- UDP-beta-D-viosamine + 3,4-dichlorobenzenethiol -> 3,4-dichlorobenzenethiol S-beta-D-viosamide + UDP; Bacillus licheniformis [Bashyal 2020]
- UDP-beta-L-rhamnose + 3,4-dichloroaniline -> 3,4-dichloroaniline N-beta-L-rhamnoside + UDP; Bacillus licheniformis [Bashyal 2020]
- UDP-beta-L-rhamnose + 3,4-dichlorobenzenethiol -> 3,4-dichlorobenzenethiol S-beta-L-rhamnoside + UDP; Bacillus licheniformis [Bashyal 2020]
- UDP-beta-L-rhamnose + 3,4-dichlorophenol -> 3,4-dichlorophenol O-beta-L-rhamnoside + UDP; Bacillus licheniformis [Bashyal 2020]
- UDP-D-galactose + resveratrol -> UDP + resveratrol 4'-O-beta-D-galactoside; Bacillus licheniformis [Pandey 2014a]

Metals and ions:
- Ca2+ (the enzyme activity is significantly improved in the presence of Ca2+); Bacillus subtilis [Dai 2017]
- Mg2+ (10 mM used in assay conditions); Bacillus licheniformis [Pandey 2014a, Pandey 2014b, Kim 2018, Bashyal 2020]
- Mg2+ (the enzyme activity is significantly improved in the presence of Mg2+); Bacillus subtilis [Dai 2017]
- Mn2+ (the enzyme activity is significantly improved in the presence of Mn2+ with the optimal activity at 10 mM); Bacillus subtilis [Dai 2017]

Inhibitors (-):
- Cu2+ (less than 20% residual activity at 10 mM); Bacillus subtilis [Dai 2017]
- Ni2+ (less than 10% residual activity at 10 mM); Bacillus subtilis [Dai 2017]
- UDP (increase of UDP leads to the inhibition of enzyme activity); Bacillus licheniformis [Kim 2018]
- Zn2+ (less than 10% residual activity at 10 mM); Bacillus subtilis [Dai 2017]

KM:
- 0.0194 mM for apigenin (at pH 7.0 and 30°C); Bacillus subtilis [Dai 2017]
- 0.0226 mM for genistein (at pH 7.0 and 30°C); Bacillus subtilis [Dai 2017]

kcat:
- 1.6 s-1 for genistein (at pH 7.0 and 30°C); Bacillus subtilis [Dai 2017]
- 1.9 s-1 for apigenin (at pH 7.0 and 30°C); Bacillus subtilis [Dai 2017]

kcat/KM:
- 72 mM-1 s-1 for genistein (at pH 7.0 and 30°C); Bacillus subtilis [Dai 2017]
- 98 mM-1 s-1 for apigenin (at pH 7.0 and 30°C); Bacillus subtilis [Dai 2017]

Localisation:
- cytosol; Bacillus licheniformis [Pandey 2016]

Variants:
- H298A (the mutant exhibits a regiospecificity towards glycosylated product alpha-mangostin 3-O-beta-D-glucopyranoside from alpha-mangostin while the production pattern of alpha-mangostin 3,6-di-O-beta-D-glucopyranoside decreases to 63% yields compared to the wild type enzyme. The mutant exhibits 244% increase in alpha-mangostin 3-O-beta-D-glucopyranoside production yield and also 281% increase in yield of alpha-mangostin 6-O-beta-D-glucopyranoside compared with wild type enzyme); Bacillus licheniformis [Kim 2018]
- H298C (the mutant exhibits a regiospecificity towards glycosylated product alpha-mangostin 3-O-beta-D-glucopyranoside from alpha-mangostin while the production pattern of alpha-mangostin 3,6-di-O-beta-D-glucopyranoside decreases to 95% yields compared to the wild type enzyme. The mutant exhibits 186% increase in alpha-mangostin 3-O-beta-D-glucopyranoside production yield and also 251% increase in yield of alpha-mangostin 6-O-beta-D-glucopyranoside compared with wild type enzyme); Bacillus licheniformis [Kim 2018]
- H298S (the mutant exhibits a regiospecificity towards glycosylated product alpha-mangostin 3-O-beta-D-glucopyranoside from alpha-mangostin while the production pattern of alpha-mangostin 3,6-di-O-beta-D-glucopyranoside decreases to 85% yields compared to the wild type enzyme. The mutant exhibits 251% increase in alpha-mangostin 3-O-beta-D-glucopyranoside production yield and also 279% increase in yield of alpha-mangostin 6-O-beta-D-glucopyranoside compared with wild type enzyme); Bacillus licheniformis [Kim 2018]

Subunits:
- x * 46000, SDS-PAGE; Bacillus licheniformis [Pandey 2013]
- x * 62000, SDS-PAGE; Bacillus subtilis [Dai 2017]
- monomer (1 * 46000, SDS-PAGE); Bacillus subtilis [Dai 2021]

pH optimum:
- 8; Bacillus subtilis [Dai 2017]

pH range:
- 6-9 (the enzyme displays at least 60% of its maximal activity between pH 6.0 and 9.0); Bacillus subtilis [Dai 2017]

Temperature range:
- 30-40 °C (high activity within the temperature range of 30-40°C); Bacillus subtilis [Dai 2017]

Crystal structure:
- free enzyme and its binary complex with UDP, sitting drop vapor diffusion method, using 1.3 M Tri-sodium citrate dehydrate, and 0.1 M Bis-Tris propane (pH 7.0); Bacillus subtilis [Dai 2021]

Cloning:
- expressed in Escherichia coli BL21(DE3) cells; Bacillus licheniformis, Bacillus subtilis [Pandey 2013, Dai 2021, Pandey 2016, Dai 2017, Bashyal 2020]

Purification:
- Ni-NTA column chromatography; Bacillus subtilis [Dai 2021, Dai 2017]

Names used:
- macrolide glycosyltransferase; Bacillus subtilis [Dai 2017]
- MGT; Bacillus subtilis [Dai 2017]
- rhamnosyltransferase; Bacillus licheniformis [Pandey 2016]
- UDP glucosyltransferase; Bacillus licheniformis [Pandey 2014a]
- UDP-glycosyltransferase; Bacillus subtilis, Bacillus licheniformis [Dai 2021, Pandey 2014b]
- UGT; Bacillus subtilis, Bacillus licheniformis [Dai 2021, Pandey 2014b]
- YjiC; Bacillus licheniformis, Bacillus subtilis [Pandey 2013, Pandey 2014a, Dai 2021, Pandey 2014b, Kim 2018, Pandey 2016, Liu 2021, Dai 2017, Bashyal 2020]

References:
[Pandey 2013] Pandey, R.; Parajuli, P.; Koirala, N.; Park, J.; Sohng, J. Probing 3-hydroxyflavone for In vitro glycorandomization of flavonols by YjiC (2013), Appl. Environ. Microbiol., 79, 6833-6838 .
[Pandey 2014a] Pandey, R.; Parajuli, P.; Shin, J.; Lee, J.; Lee, S.; Hong, Y.; Park, Y.; Kim, J.; Sohng, J. Enzymatic biosynthesis of novel resveratrol glucoside and glycoside derivatives (2014), Appl. Environ. Microbiol., 80, 7235-7243 .
[Dai 2021] Dai, L.; Qin, L.; Hu, Y.; Huang, J.; Hu, Z.; Min, J.; Sun, Y.; Guo, R. Structural dissection of unnatural ginsenoside-biosynthetic UDP-glycosyltransferase Bs-YjiC from Bacillus subtilis for substrate promiscuity (2021), Biochem. Biophys. Res. Commun., 534, 73-78 .
[Pandey 2014b] Pandey, R.; Gurung, R.; Parajuli, P.; Koirala, N.; Tuoi, L.; Sohng, J. Assessing acceptor substrate promiscuity of YjiC-mediated glycosylation toward flavonoids (2014), Carbohydr. Res., 393, 26-31 .
[Kim 2018] Kim, T.; Le, T.; Nguyen, H.; Cho, K.; Sohng, J. Mutational analyses for product specificity of YjiC towards alpha-mangostin mono-glucoside (2018), Enzyme Microb. Technol., 118, 76-82 .
[Pandey 2016] Pandey, R.; Parajuli, P.; Gurung, R.; Sohng, J. Donor specificity of YjiC glycosyltransferase determines the conjugation of cytosolic NDP-sugar in in vivo glycosylation reactions (2016), Enzyme Microb. Technol., 91, 26-33 .
[Liu 2021] Liu, B.; Zhao, C.; Xiang, Q.; Zhao, N.; Luo, Y.; Bao, R. Structural and biochemical studies of the glycosyltransferase Bs-YjiC from Bacillus subtilis (2021), Int. J. Biol. Macromol., 166, 806-817 .
[Dai 2017] Dai, L.; Li, J.; Yao, P.; Zhu, Y.; Men, Y.; Zeng, Y.; Yang, J.; Sun, Y. Exploiting the aglycon promiscuity of glycosyltransferase Bs-YjiC from Bacillus subtilis and its application in synthesis of glycosides (2017), J. Biotechnol., 248, 69-76 .
[Bashyal 2020] Bashyal, P.; Thapa, S.; Kim, T.; Pandey, R.; Sohng, J. Exploring the nucleophilic N-and S-glycosylation capacity of Bacillus licheniformis Yjic enzyme (2020), J. Microbiol. Biotechnol., 30, 1092-1096 .